Automatic matches of the figure's words to Homo sapiens gene names (unchecked): MICE, TRPM2, ICAM1, SQSTM1, IL1B

Caption: Application of inorganic and organic NPs in ALI. (A) Schematic illustration of the ROS/PARP/TRPM2 signaling pathway that mediates SiNP-induced pulmonary inflammation in mice. Reprinted with permission from Ref. 175, Copyright © 2020, Author(s) (B) Schematic illustration of stimuli-responsive nanoparticle (TPCA-1-NPs-Abs) to target inflammatory lungs for ALI therapies. Reprinted with permission from Ref. 88, Copyright © 2019, ACS Applied Materials & Interfaces. (C) Schematic illustration of OC-COF synthesis and LIG@OC-COF preparation for ALI inhalation therapy. Reprinted with permission from Ref. 178, Copyright © 2022, American Chemical Society
Paper: Application of nanoparticles in the treatment of acute lung injury: Current situation and future directions. Yan Zhang, et al. Mater Today Bio. 2025 Oct;34(NA). PMC12536556, F6
Pathway figure: Application of inorganic and organic NPs in ALI
